Kievitone (cpd01117) in ModelSEED biochemistry

formula C20H20O6, charge 0, mass 356.0; SMILES CC(C)=CCc1c(O)cc(O)c2c1OCC(c1ccc(O)cc1O)C2=O; InChIKey MERHMOCEIBOOMA-UHFFFAOYSA-N

Synonyms: 3-(2,4-dihydroxyphenyl)-5,7-dihydroxy-8-(3-methylbut-2-en-1-yl)-2,3-dihydro-4H-chromen-4-one

KEGG C01590; MetaCyc KIEVITONE-CPD; ChEBI 16832

Formed in:
- Kievitone hydrate <=> H2O + Kievitone (rxn02586, EC 4.2.1.95)
- DMAPP + (+-)-Dalbergioidin => PPi + Kievitone (rxn24263)
- NADPH + 2 H+ + 2,3-dehydrokievitone <=> NADP + Kievitone (rxn24265)